KLRD1: innate immunity interactions
Curated in InnateDB. Organism: Homo sapiens.

HLA-E, B2M, KLRC1 and KLRD1 forms a complex (complex assembly). x-ray crystallography, PMID 18448674
KLRC1 and KLRD1 directly interacts with HLA-E (direct interaction). surface plasmon resonance, PMID 18083576
KLRC1 and KLRD1 directly interacts with HLA-E (direct interaction). surface plasmon resonance, PMID 18448674
KLRC1 physically associates with KLRD1 (physical association). anti bait coimmunoprecipitation, natural killer cell, acute lymphoblastic leukemia cell line, PMID 16237464
KLRC2 and KLRD1 directly interacts with HLA-E (direct interaction). surface plasmon resonance, PMID 18448674
KLRD1 directly interacts with KLRC1 (direct interaction). x-ray crystallography, PMID 18083576
TYROBP forms a complex with KLRC2 and KLRD1 (complex assembly). anti tag coimmunoprecipitation, PMID 15845448